Summary of upregulated and downregulated genes among the KEGG pathway in cancer-related genesArrowheads indicate upregulated or downregulated genes in K4DT, E6/E7, or SV40 cells
Combinatorial expression of cell cycle regulators is more suitable for immortalization than oncogenic methods in dermal papilla cells. Tomokazu Fukuda, et al. iScience. 2021 Jan 22;24(1):101929. PMC7788094, Figure 6

Summary of upregulated and downregulated genes among the KEGG pathway in cancer-related genesArrowheads indicate upregulated or downregulated genes in K4DT, E6/E7, or SV40 cells. The genes with more than 200 counts and X2 increase or 1/2 decreased from the wild type were mapped.

Text mining of the figure suggests these Homo sapiens genes: ACLY, ABL2, MAEA
